EC 3.1.1.7: acetylcholinesterase (BRENDA) (part 12 of 17)

Lorenzetto, P.; Wächter, M.; Ruedi, P. Synthesis and characterization of enantiomerically pure cis- and trans-3-fluoro-2,4-dioxa-9-aza-3-phosphadecalin 3-oxides as acetylcholine mimetics and inhibitors of acetylcholinesterase (2011), Helv. Chim. Acta, 94, 746-767.
Organisms: Electrophorus electricus
Protein: electric eel
Substrates and products: acetylcholine + H2O -> choline + acetate
Inhibitors (-): (+)-(1R,3R,6S)-9-benzyl-3-fluoro-2,4-dioxa-9-aza-3-phosphadecalin 3-oxide; (+)-(1R,3S,6S)-9-benzyl-3-fluoro-2,4-dioxa-9-aza-3-phosphadecalin 3-oxide; (+)-(1S,3R,6S)-9-benzyl-3-fluoro-2,4-dioxa-9-aza-3-phosphadecalin 3-oxide; (+)-(1S,3S,6S)-9-benzyl-3-fluoro-2,4-dioxa-9-aza-3-phosphadecalin 3-oxide; (-)-(1R,3R,6R)-9-benzyl-3-fluoro-2,4-dioxa-9-aza-3-phosphadecalin 3-oxide; (-)-(1R,3S,6R)-9-benzyl-3-fluoro-2,4-dioxa-9-aza-3-phosphadecalin 3-oxide; (-)-(1S,3R,6R)-9-benzyl-3-fluoro-2,4-dioxa-9-aza-3-phosphadecalin 3-oxide; (-)-(1S,3S,6R)-9-benzyl-3-fluoro-2,4-dioxa-9-aza-3-phosphadecalin 3-oxide
Names used: AChE

Ilg, T.; Schmalz, S.; Werr, M.; Cramer, J. Acetylcholinesterases of the cat flea Ctenocephalides felis: identification of two distinct genes and biochemical characterization of recombinant and in vivo enzyme activities (2010), Insect Biochem. Mol. Biol., 40, 153-164.
Organisms: Ctenocephalides felis
Protein: ace1 (D2U6X5), ace2 (D2U6X6) (ace1 (D2U6X5): cat flea; ace2 (D2U6X6): cat flea)
Substrates and products: acetylthiocholine + H2O -> thiocholine + acetate; butyrylthiocholine + H2O -> thiocholine + butyrate; isoform AChE1 is the dominant activity in Ctenocephalides felis imagoes; propionylthiocholine + H2O -> thiocholine + propionate
Inhibitors (-): Carbaryl (i.e. N-methyl-1-naphthylcarbamate, complete inhibition at concentrations exceeding 100 nM; i.e. N-methyl-1-naphthylcarbamate, complete inhibition at concentrations exceeding 100 nM); galanthamine; propoxur (i.e. 2-isopropoxyphenyl-N-methylcarbamate, complete inhibition at concentrations exceeding 100 nM; i.e. 2-isopropoxyphenyl-N-methylcarbamate, complete inhibition at concentrations exceeding 100 nM); tacrine
IC50: 0.000009 mM for Carbaryl (isoform AChE2, in 10 mM Na2HPO4/NaH2PO4, pH 7.4, pH, at 22°C); 0.000012 mM for propoxur (isoform AChE2, in 10 mM Na2HPO4/NaH2PO4, pH 7.4, pH, at 22°C); 0.000024 mM for propoxur (isoform AChE1, in 10 mM Na2HPO4/NaH2PO4, pH 7.4, pH, at 22°C); 0.000038 mM for Carbaryl (isoform AChE1, in 10 mM Na2HPO4/NaH2PO4, pH 7.4, pH, at 22°C); 0.000126 mM for tacrine (isoform AChE1, in 10 mM Na2HPO4/NaH2PO4, pH 7.4, pH, at 22°C); 0.00208 mM for tacrine (isoform AChE2, in 10 mM Na2HPO4/NaH2PO4, pH 7.4, pH, at 22°C)
KM: 0.0158 mM for propionylthiocholine (isoform AChE2, in 10 mM Na2HPO4/NaH2PO4, pH 7.4, pH, at 22°C); 0.0243 mM for acetylthiocholine (isoform AChE2, in 10 mM Na2HPO4/NaH2PO4, pH 7.4, pH, at 22°C); 0.0244 mM for butyrylthiocholine (isoform AChE2, in 10 mM Na2HPO4/NaH2PO4, pH 7.4, pH, at 22°C); 0.0376 mM for propionylthiocholine (isoform AChE1, in 10 mM Na2HPO4/NaH2PO4, pH 7.4, pH, at 22°C); 0.0484 mM for acetylthiocholine (isoform AChE1, in 10 mM Na2HPO4/NaH2PO4, pH 7.4, pH, at 22°C); 0.0684 mM for butyrylthiocholine (isoform AChE1, in 10 mM Na2HPO4/NaH2PO4, pH 7.4, pH, at 22°C)
Localisation: cell surface (isoform AChE1 possesses glycosylphosphatidylinositol membrane anchors and are transported to the cell surface); cell surface (isoform AChE2 possesses glycosylphosphatidylinositol membrane anchors and is transported to the cell surface); membrane (the majority (81%) of the AChE activity in fleas is membrane-bound)
Cloning: expressed in Pichia pastoris and in HEK-293 cells
Purification: Ni2+-NTA agarose column chromatography
Names used: AChE1 (isoform); AChE2 (isoform)

Ilg, T.; Cramer, J.; Lutz, J.; Noack, S.; Schmitt, H.; Williams, H.; Newton, T. The characterization of Lucilia cuprina acetylcholinesterase as a drug target, and the identification of novel inhibitors by high throughput screening (2011), Insect Biochem. Mol. Biol., 41, 470-483.
Organisms: Homo sapiens, Lucilia cuprina
Protein: P91954 (Australian sheep blowfly) [Lucilia cuprina]
Substrates and products: 2-methoxyacetylthiocholine + H2O -> thiocholine + 2-methoxyacetate (recombinant enzyme shows about 12% activity compared to acetylthiocholine) [Homo sapiens]; 2-methoxyacetylthiocholine + H2O -> thiocholine + 2-methoxyacetate (recombinant enzyme shows about 65% activity compared to acetylthiocholine) [Lucilia cuprina]; 3-methylbutyrylthiocholine + H2O -> thiocholine + 3-methylbutyrate (recombinant enzyme shows about 1% activity compared to acetylthiocholine) [Homo sapiens]; 3-methylbutyrylthiocholine + H2O -> thiocholine + 3-methylbutyrate (recombinant enzyme shows less than 1% activity compared to acetylthiocholine) [Lucilia cuprina]; acetyl-homo-thiocholine + H2O -> ? (recombinant enzyme shows less than 10% activity compared to acetylthiocholine) [Homo sapiens, Lucilia cuprina]; acetylthiocholine + H2O -> thiocholine + acetate (100% activity) [Homo sapiens, Lucilia cuprina]; benzoylthiocholine + H2O -> thiocholine + benzoate (recombinant enzyme shows about 1% activity compared to acetylthiocholine) [Homo sapiens, Lucilia cuprina]; butyrylthiocholine + H2O -> thiocholine + butyrate (native enzyme shows about 50% activity and recombinant enzyme shows about 45% activity compared to acetylthiocholine) [Lucilia cuprina]; butyrylthiocholine + H2O -> thiocholine + butyrate (recombinant enzyme shows about 3% activity compared to acetylthiocholine) [Homo sapiens]; cyclopentylcarbonylthiocholine + H2O -> thiocholine + cyclopentanecarboxylate (recombinant enzyme shows about 4% activity compared to acetylthiocholine) [Homo sapiens]; cyclopentylcarbonylthiocholine + H2O -> thiocholine + cyclopentanecarboxylate (recombinant enzyme shows less than 1% activity compared to acetylthiocholine) [Lucilia cuprina]; cyclopropylcarbonylthiocholine + H2O -> thiocholine + cyclopropanecarboxylate (recombinant enzyme shows about 4% activity compared to acetylthiocholine) [Homo sapiens]; cyclopropylcarbonylthiocholine + H2O -> thiocholine + cyclopropanecarboxylate (recombinant enzyme shows about 5% activity compared to acetylthiocholine) [Lucilia cuprina]; hexanoylthiocholine + H2O -> thiocholine + hexanoate (recombinant enzyme shows about 6% activity compared to acetylthiocholine) [Homo sapiens]; hexanoylthiocholine + H2O -> thiocholine + hexanoate (recombinant enzyme shows less than 1% activity compared to acetylthiocholine) [Lucilia cuprina]; isobutyrylthiocholine + H2O -> thiocholine + isobutyrate (recombinant enzyme shows about 15% activity compared to acetylthiocholine) [Lucilia cuprina]; isobutyrylthiocholine + H2O -> thiocholine + isobutyrate (recombinant enzyme shows about 2% activity compared to acetylthiocholine) [Homo sapiens]; pentanoylthiocholine + H2O -> thiocholine + pentanoate (recombinant enzyme shows about 5% activity compared to acetylthiocholine) [Homo sapiens, Lucilia cuprina]; phenylacetylthiocholine + H2O -> thiocholine + phenylacetate (recombinant enzyme shows about 3% activity compared to acetylthiocholine) [Lucilia cuprina]; phenylacetylthiocholine + H2O -> thiocholine + phenylacetate (recombinant enzyme shows about 7% activity compared to acetylthiocholine) [Homo sapiens]; pivaloylthiocholine + H2O -> thiocholine + pivalate (recombinant enzyme shows about 5% activity compared to acetylthiocholine) [Homo sapiens]; pivaloylthiocholine + H2O -> thiocholine + pivalate (recombinant enzyme shows less than 1% activity compared to acetylthiocholine) [Lucilia cuprina]; propionylthiocholine + H2O -> thiocholine + propionate (native and recombinant enzyme show about 70% activity compared to acetylthiocholine) [Lucilia cuprina]; propionylthiocholine + H2O -> thiocholine + propionate (recombinant enzyme shows about 52% activity compared to acetylthiocholine) [Homo sapiens]
Inhibitors (-): 1,1'-(ethane-1,1-diyldifuran-5,2-diyl)bis(trifluoroethanone) [Homo sapiens]; 1-(4,6-dimethylpyrimidin-2-yl)-3-(4-methyl-3-nitrophenyl)guanidine [Homo sapiens]; 1-(4-cyclopentyl-6-methylpyrimidin-2-yl)-3-(2,4-dimethylphenyl)guanidine [Homo sapiens]; 1-ethyl-2-[(E)-(1-ethylquinolin-2(1H)-ylidene)methyl]quinolinium [Homo sapiens]; 1-ethyl-2-[(Z)-(1-ethyl[1]benzothieno[3,2-d][1,3]thiazol-2(1H)-ylidene)methyl]quinolinium [Homo sapiens]; 1-ethyl-6-methyl-2-[(1-methyl-1,2-dihydro[1]benzofuro[3,2-d][1,3]thiazol-2-yl)methyl]quinolinium [Homo sapiens]; 1-[5-[(1E)-1-hydrazinylideneethyl]-2-methoxybenzyl]piperidine [Homo sapiens]; 1-[5-[(1H-benzimidazol-2-ylsulfanyl)methyl]furan-2-yl]-2,2,2-trifluoroethanone [Homo sapiens]; 2,3,4-trimethylpyrimido[2,1-a]isoquinolin-5-ium [Homo sapiens]; 2-(2-methyl-1H-imidazol-1-yl)-1-[2-(trifluoromethyl)-4a,10a-dihydro-10H-phenothiazin-10-yl]ethanone [Homo sapiens]; 2-amino-3-[2-oxo-2-[phenyl(propan-2-yl)amino]ethyl]-1,3-thiazol-3-ium [Homo sapiens]; 2-[5-methyl-3-(trifluoromethyl)-1H-pyrazol-1-yl]-N-[3-nitro-5-(pyridin-3-yloxy)phenyl]acetamide [Homo sapiens]; 3-ethyl-2-[(1E)-2-(phenylamino)but-1-en-1-yl]naphtho[2,3-d][1,3]oxazol-3-ium [Homo sapiens]; 3-ethyl-2-[(E)-(1-ethyl-6-methoxyquinolin-2(1H)-ylidene)methyl]-5-methoxy-1,3-benzothiazol-3-ium [Homo sapiens]; 3-ethyl-2-[(E)-(1-ethyl-6-methylquinolin-2(1H)-ylidene)methyl]-5-hydroxy-1,3-benzothiazol-3-ium [Homo sapiens]; 3-ethyl-2-[(E)-(1-ethylquinolin-2(1H)-ylidene)methyl]-5-iodo-1,3-benzothiazol-3-ium [Homo sapiens]; 5-[(E)-(dimethylhydrazinylidene)methyl]-1-(4-methoxy-3-nitrobenzyl)-1H-imidazole [Homo sapiens]; 9-(3-bromo-5-ethoxy-4-hydroxyphenyl)-3,3,6,6-tetramethyl-3,4,5,6,7,9-hexahydro-1H-xanthene-1,8(2H)-dione [Homo sapiens]; 9-amino-1,2,3,4-tetrahydroacridin-1-ol [Homo sapiens, Lucilia cuprina]; 9-aminoacridine [Homo sapiens, Lucilia cuprina]; AH233683 [Homo sapiens, Lucilia cuprina]; Aldicarb [Homo sapiens, Lucilia cuprina]; aldicarb-sulfone [Homo sapiens, Lucilia cuprina]; aldicarb-sulfoxide [Homo sapiens, Lucilia cuprina]; aminocarb [Homo sapiens, Lucilia cuprina]; azamethiphos [Homo sapiens, Lucilia cuprina]; bendiocarb [Homo sapiens, Lucilia cuprina]; bromchlophos [Homo sapiens, Lucilia cuprina]; butocarboxim [Homo sapiens, Lucilia cuprina]; butoxycarboxim [Homo sapiens, Lucilia cuprina]; BW284c51 [Homo sapiens, Lucilia cuprina]; carbanolate [Homo sapiens, Lucilia cuprina]; Carbaryl [Homo sapiens, Lucilia cuprina]; carbofuran [Homo sapiens, Lucilia cuprina]; chlorfenvinphos [Homo sapiens, Lucilia cuprina]; coumaphos-oxon [Homo sapiens, Lucilia cuprina]; Crotoxyphos [Homo sapiens, Lucilia cuprina]; demeton-S-methyl [Homo sapiens, Lucilia cuprina]; dichlorvos [Homo sapiens, Lucilia cuprina]; dicrotophos [Homo sapiens, Lucilia cuprina]; dioxacarb [Homo sapiens, Lucilia cuprina]; ethiofencarb [Homo sapiens, Lucilia cuprina]; famphur-O [Homo sapiens, Lucilia cuprina]; fenobucarb [Homo sapiens, Lucilia cuprina]; fospirate [Homo sapiens, Lucilia cuprina]; galanthamine [Homo sapiens, Lucilia cuprina]; heptenophos [Homo sapiens, Lucilia cuprina]; heptylene-bis-tacrine [Homo sapiens, Lucilia cuprina]; isoprocarb [Homo sapiens, Lucilia cuprina]; methiocarb [Homo sapiens, Lucilia cuprina]; methomyl [Homo sapiens, Lucilia cuprina]; metrifonate [Homo sapiens, Lucilia cuprina]; mevinphos [Homo sapiens, Lucilia cuprina]; mexacarbate [Homo sapiens, Lucilia cuprina]; Monocrotophos [Homo sapiens, Lucilia cuprina]; N'-[(1E)-1-(4-hydroxyphenyl)ethylidene]-2-(2-nitrophenoxy)acetohydrazide [Homo sapiens]; neostigmine [Homo sapiens, Lucilia cuprina]; omethoate [Homo sapiens, Lucilia cuprina]; oxydemeton methyl [Homo sapiens, Lucilia cuprina]; paraoxon [Homo sapiens, Lucilia cuprina]; Phosphamidon [Homo sapiens, Lucilia cuprina]; physostigmine [Homo sapiens, Lucilia cuprina]; pirimicarb [Homo sapiens, Lucilia cuprina]; profenofos [Homo sapiens, Lucilia cuprina]; promecarb [Homo sapiens, Lucilia cuprina]; propidium iodide [Homo sapiens, Lucilia cuprina]
Inhibitors (-): propoxur [Homo sapiens, Lucilia cuprina]; pyridostigmine [Homo sapiens, Lucilia cuprina]; tacrine [Homo sapiens, Lucilia cuprina]; tetrachlorvinphos [Homo sapiens, Lucilia cuprina]; tetraethylpyrophosphate [Homo sapiens, Lucilia cuprina]; thioflavin T [Homo sapiens, Lucilia cuprina]
IC50: 0.0000005 mM for fospirate (at 22°C in 10 mM Na2HPO4/NaH2PO4, pH 7.4) [Lucilia cuprina]; 0.000001 mM for azamethiphos (at 22°C in 10 mM Na2HPO4/NaH2PO4, pH 7.4) [Lucilia cuprina]; 0.000004 mM for physostigmine (at 22°C in 10 mM Na2HPO4/NaH2PO4, pH 7.4) [Lucilia cuprina]; 0.000004 mM for tetraethylpyrophosphate (at 22°C in 10 mM Na2HPO4/NaH2PO4, pH 7.4) [Lucilia cuprina]; 0.000005 mM for neostigmine (at 22°C in 10 mM Na2HPO4/NaH2PO4, pH 7.4) [Lucilia cuprina]; 0.000006 mM for AH233683 (at 22°C in 10 mM Na2HPO4/NaH2PO4, pH 7.4) [Lucilia cuprina]; 0.000006 mM for coumaphos-oxon (at 22°C in 10 mM Na2HPO4/NaH2PO4, pH 7.4) [Lucilia cuprina]; 0.000006 mM for heptylene-bis-tacrine (at 22°C in 10 mM Na2HPO4/NaH2PO4, pH 7.4) [Homo sapiens]; 0.000009 mM for Crotoxyphos (at 22°C in 10 mM Na2HPO4/NaH2PO4, pH 7.4) [Lucilia cuprina]; 0.000014 mM for heptylene-bis-tacrine (at 22°C in 10 mM Na2HPO4/NaH2PO4, pH 7.4) [Lucilia cuprina]; 0.000016 mM for dichlorvos (at 22°C in 10 mM Na2HPO4/NaH2PO4, pH 7.4) [Lucilia cuprina]; 0.000022 mM for carbofuran (at 22°C in 10 mM Na2HPO4/NaH2PO4, pH 7.4) [Lucilia cuprina]; 0.000023 mM for metrifonate (at 22°C in 10 mM Na2HPO4/NaH2PO4, pH 7.4) [Lucilia cuprina]; 0.000023 mM for AH233683 (at 22°C in 10 mM Na2HPO4/NaH2PO4, pH 7.4) [Homo sapiens]; 0.000029 mM for bromchlophos (at 22°C in 10 mM Na2HPO4/NaH2PO4, pH 7.4) [Lucilia cuprina]; 0.00004 mM for paraoxon (at 22°C in 10 mM Na2HPO4/NaH2PO4, pH 7.4) [Lucilia cuprina]; 0.00004 mM for promecarb (at 22°C in 10 mM Na2HPO4/NaH2PO4, pH 7.4) [Lucilia cuprina]; 0.000067 mM for bendiocarb (at 22°C in 10 mM Na2HPO4/NaH2PO4, pH 7.4) [Lucilia cuprina]; 0.000068 mM for chlorfenvinphos (at 22°C in 10 mM Na2HPO4/NaH2PO4, pH 7.4) [Lucilia cuprina]; 0.000075 mM for BW284c51 (at 22°C in 10 mM Na2HPO4/NaH2PO4, pH 7.4) [Homo sapiens]; 0.000077 mM for propoxur (at 22°C in 10 mM Na2HPO4/NaH2PO4, pH 7.4) [Lucilia cuprina]; 0.000093 mM for thioflavin T (at 22°C in 10 mM Na2HPO4/NaH2PO4, pH 7.4) [Lucilia cuprina]; 0.000106 mM for BW284c51 (at 22°C in 10 mM Na2HPO4/NaH2PO4, pH 7.4) [Lucilia cuprina]; 0.000113 mM for mevinphos (at 22°C in 10 mM Na2HPO4/NaH2PO4, pH 7.4) [Lucilia cuprina]; 0.000115 mM for 1-[5-[(1H-benzimidazol-2-ylsulfanyl)methyl]furan-2-yl]-2,2,2-trifluoroethanone (at 22°C in 10 mM Na2HPO4/NaH2PO4, pH 7.4) [Homo sapiens]; 0.000119 mM for tetrachlorvinphos (at 22°C in 10 mM Na2HPO4/NaH2PO4, pH 7.4) [Lucilia cuprina]; 0.000131 mM for mexacarbate (at 22°C in 10 mM Na2HPO4/NaH2PO4, pH 7.4) [Lucilia cuprina]; 0.00014 mM for fenobucarb (at 22°C in 10 mM Na2HPO4/NaH2PO4, pH 7.4) [Lucilia cuprina]; 0.000162 mM for carbanolate (at 22°C in 10 mM Na2HPO4/NaH2PO4, pH 7.4) [Lucilia cuprina]; 0.000177 mM for neostigmine (at 22°C in 10 mM Na2HPO4/NaH2PO4, pH 7.4) [Homo sapiens]; 0.000177 mM for famphur-O (at 22°C in 10 mM Na2HPO4/NaH2PO4, pH 7.4) [Lucilia cuprina]; 0.000182 mM for Carbaryl (at 22°C in 10 mM Na2HPO4/NaH2PO4, pH 7.4) [Lucilia cuprina]; 0.000207 mM for dioxacarb (at 22°C in 10 mM Na2HPO4/NaH2PO4, pH 7.4) [Lucilia cuprina]; 0.000217 mM for paraoxon (at 22°C in 10 mM Na2HPO4/NaH2PO4, pH 7.4) [Homo sapiens]; 0.000219 mM for 1,1'-(ethane-1,1-diyldifuran-5,2-diyl)bis(trifluoroethanone) (at 22°C in 10 mM Na2HPO4/NaH2PO4, pH 7.4) [Homo sapiens]; 0.000227 mM for tacrine (at 22°C in 10 mM Na2HPO4/NaH2PO4, pH 7.4) [Lucilia cuprina]; 0.000234 mM for physostigmine (at 22°C in 10 mM Na2HPO4/NaH2PO4, pH 7.4) [Homo sapiens]; 0.000237 mM for methiocarb (at 22°C in 10 mM Na2HPO4/NaH2PO4, pH 7.4) [Lucilia cuprina]; 0.000247 mM for carbofuran (at 22°C in 10 mM Na2HPO4/NaH2PO4, pH 7.4) [Homo sapiens]; 0.000291 mM for galanthamine (at 22°C in 10 mM Na2HPO4/NaH2PO4, pH 7.4) [Lucilia cuprina]; 0.000295 mM for tacrine (at 22°C in 10 mM Na2HPO4/NaH2PO4, pH 7.4) [Homo sapiens]; 0.000312 mM for isoprocarb (at 22°C in 10 mM Na2HPO4/NaH2PO4, pH 7.4) [Lucilia cuprina]; 0.000342 mM for 9-aminoacridine (at 22°C in 10 mM Na2HPO4/NaH2PO4, pH 7.4) [Homo sapiens]; 0.000387 mM for 9-aminoacridine (at 22°C in 10 mM Na2HPO4/NaH2PO4, pH 7.4) [Lucilia cuprina]
IC50: 0.000464 mM for heptenophos (at 22°C in 10 mM Na2HPO4/NaH2PO4, pH 7.4) [Lucilia cuprina]; 0.000651 mM for oxydemeton methyl (at 22°C in 10 mM Na2HPO4/NaH2PO4, pH 7.4) [Lucilia cuprina]; 0.000733 mM for promecarb (at 22°C in 10 mM Na2HPO4/NaH2PO4, pH 7.4) [Homo sapiens]; 0.000736 mM for bendiocarb (at 22°C in 10 mM Na2HPO4/NaH2PO4, pH 7.4) [Homo sapiens]; 0.000745 mM for demeton-S-methyl (at 22°C in 10 mM Na2HPO4/NaH2PO4, pH 7.4) [Lucilia cuprina]; 0.000757 mM for Phosphamidon (at 22°C in 10 mM Na2HPO4/NaH2PO4, pH 7.4) [Lucilia cuprina]; 0.000769 mM for aminocarb (at 22°C in 10 mM Na2HPO4/NaH2PO4, pH 7.4) [Lucilia cuprina]; 0.000897 mM for 1-ethyl-6-methyl-2-[(1-methyl-1,2-dihydro[1]benzofuro[3,2-d][1,3]thiazol-2-yl)methyl]quinolinium (at 22°C in 10 mM Na2HPO4/NaH2PO4, pH 7.4) [Homo sapiens]; 0.000967 mM for profenofos (at 22°C in 10 mM Na2HPO4/NaH2PO4, pH 7.4) [Lucilia cuprina]; 0.000977 mM for carbanolate (at 22°C in 10 mM Na2HPO4/NaH2PO4, pH 7.4) [Homo sapiens]; 0.001076 mM for 3-ethyl-2-[(E)-(1-ethyl-6-methoxyquinolin-2(1H)-ylidene)methyl]-5-methoxy-1,3-benzothiazol-3-ium (at 22°C in 10 mM Na2HPO4/NaH2PO4, pH 7.4) [Homo sapiens]; 0.001132 mM for propidium iodide (at 22°C in 10 mM Na2HPO4/NaH2PO4, pH 7.4) [Homo sapiens]; 0.001156 mM for omethoate (at 22°C in 10 mM Na2HPO4/NaH2PO4, pH 7.4) [Lucilia cuprina]; 0.001252 mM for 3-ethyl-2-[(E)-(1-ethyl-6-methylquinolin-2(1H)-ylidene)methyl]-5-hydroxy-1,3-benzothiazol-3-ium (at 22°C in 10 mM Na2HPO4/NaH2PO4, pH 7.4) [Homo sapiens]; 0.001285 mM for ethiofencarb (at 22°C in 10 mM Na2HPO4/NaH2PO4, pH 7.4) [Lucilia cuprina]; 0.001391 mM for 3-ethyl-2-[(E)-(1-ethylquinolin-2(1H)-ylidene)methyl]-5-iodo-1,3-benzothiazol-3-ium (at 22°C in 10 mM Na2HPO4/NaH2PO4, pH 7.4) [Homo sapiens]; 0.00141 mM for methomyl (at 22°C in 10 mM Na2HPO4/NaH2PO4, pH 7.4) [Lucilia cuprina]; 0.00143 mM for coumaphos-oxon (at 22°C in 10 mM Na2HPO4/NaH2PO4, pH 7.4) [Homo sapiens]; 0.001521 mM for fospirate (at 22°C in 10 mM Na2HPO4/NaH2PO4, pH 7.4) [Homo sapiens]; 0.001557 mM for 9-amino-1,2,3,4-tetrahydroacridin-1-ol (at 22°C in 10 mM Na2HPO4/NaH2PO4, pH 7.4) [Lucilia cuprina]; 0.001685 mM for Aldicarb (at 22°C in 10 mM Na2HPO4/NaH2PO4, pH 7.4) [Homo sapiens]; 0.001776 mM for propidium iodide (at 22°C in 10 mM Na2HPO4/NaH2PO4, pH 7.4) [Lucilia cuprina]; 0.001895 mM for 9-amino-1,2,3,4-tetrahydroacridin-1-ol (at 22°C in 10 mM Na2HPO4/NaH2PO4, pH 7.4) [Homo sapiens]; 0.001928 mM for bromchlophos (at 22°C in 10 mM Na2HPO4/NaH2PO4, pH 7.4) [Homo sapiens]; 0.002421 mM for dicrotophos (at 22°C in 10 mM Na2HPO4/NaH2PO4, pH 7.4) [Lucilia cuprina]; 0.002666 mM for aldicarb-sulfone (at 22°C in 10 mM Na2HPO4/NaH2PO4, pH 7.4) [Lucilia cuprina]; 0.002702 mM for pyridostigmine (at 22°C in 10 mM Na2HPO4/NaH2PO4, pH 7.4) [Lucilia cuprina]; 0.00288 mM for methomyl (at 22°C in 10 mM Na2HPO4/NaH2PO4, pH 7.4) [Homo sapiens]; 0.002908 mM for galanthamine (at 22°C in 10 mM Na2HPO4/NaH2PO4, pH 7.4) [Homo sapiens]; 0.002924 mM for 1-ethyl-2-[(Z)-(1-ethyl[1]benzothieno[3,2-d][1,3]thiazol-2(1H)-ylidene)methyl]quinolinium (at 22°C in 10 mM Na2HPO4/NaH2PO4, pH 7.4) [Homo sapiens]; 0.002946 mM for metrifonate (at 22°C in 10 mM Na2HPO4/NaH2PO4, pH 7.4) [Homo sapiens]; 0.003122 mM for pyridostigmine (at 22°C in 10 mM Na2HPO4/NaH2PO4, pH 7.4) [Homo sapiens]; 0.003562 mM for propoxur (at 22°C in 10 mM Na2HPO4/NaH2PO4, pH 7.4) [Homo sapiens]; 0.003596 mM for pirimicarb (at 22°C in 10 mM Na2HPO4/NaH2PO4, pH 7.4) [Lucilia cuprina]; 0.004212 mM for methiocarb (at 22°C in 10 mM Na2HPO4/NaH2PO4, pH 7.4) [Homo sapiens]; 0.004501 mM for mevinphos (at 22°C in 10 mM Na2HPO4/NaH2PO4, pH 7.4) [Homo sapiens]; 0.004559 mM for azamethiphos (at 22°C in 10 mM Na2HPO4/NaH2PO4, pH 7.4) [Homo sapiens]; 0.004811 mM for tetraethylpyrophosphate (at 22°C in 10 mM Na2HPO4/NaH2PO4, pH 7.4) [Homo sapiens]; 0.006511 mM for mexacarbate (at 22°C in 10 mM Na2HPO4/NaH2PO4, pH 7.4) [Homo sapiens]; 0.006814 mM for Monocrotophos (at 22°C in 10 mM Na2HPO4/NaH2PO4, pH 7.4) [Lucilia cuprina]
IC50: 0.006978 mM for Crotoxyphos (at 22°C in 10 mM Na2HPO4/NaH2PO4, pH 7.4) [Homo sapiens]; 0.007341 mM for fenobucarb (at 22°C in 10 mM Na2HPO4/NaH2PO4, pH 7.4) [Homo sapiens]; 0.007716 mM for 1-ethyl-2-[(E)-(1-ethylquinolin-2(1H)-ylidene)methyl]quinolinium (at 22°C in 10 mM Na2HPO4/NaH2PO4, pH 7.4) [Homo sapiens]; 0.008185 mM for Carbaryl (at 22°C in 10 mM Na2HPO4/NaH2PO4, pH 7.4) [Homo sapiens]; 0.00831 mM for thioflavin T (at 22°C in 10 mM Na2HPO4/NaH2PO4, pH 7.4) [Homo sapiens]; 0.008646 mM for isoprocarb (at 22°C in 10 mM Na2HPO4/NaH2PO4, pH 7.4) [Homo sapiens]; 0.01 mM for N'-[(1E)-1-(4-hydroxyphenyl)ethylidene]-2-(2-nitrophenoxy)acetohydrazide (IC50 above 0.01 mM, at 22°C in 10 mM Na2HPO4/NaH2PO4, pH 7.4) [Homo sapiens]; 0.01 mM for 1-[5-[(1E)-1-hydrazinylideneethyl]-2-methoxybenzyl]piperidine (IC50 above 0.01 mM, at 22°C in 10 mM Na2HPO4/NaH2PO4, pH 7.4) [Homo sapiens]; 0.01 mM for 2,3,4-trimethylpyrimido[2,1-a]isoquinolin-5-ium (IC50 above 0.01 mM, at 22°C in 10 mM Na2HPO4/NaH2PO4, pH 7.4) [Homo sapiens]; 0.01 mM for 3-ethyl-2-[(1E)-2-(phenylamino)but-1-en-1-yl]naphtho[2,3-d][1,3]oxazol-3-ium (IC50 above 0.01 mM, at 22°C in 10 mM Na2HPO4/NaH2PO4, pH 7.4) [Homo sapiens]; 0.01 mM for 2-[5-methyl-3-(trifluoromethyl)-1H-pyrazol-1-yl]-N-[3-nitro-5-(pyridin-3-yloxy)phenyl]acetamide (IC50 above 0.01 mM, at 22°C in 10 mM Na2HPO4/NaH2PO4, pH 7.4) [Homo sapiens]; 0.01 mM for 5-[(E)-(dimethylhydrazinylidene)methyl]-1-(4-methoxy-3-nitrobenzyl)-1H-imidazole (IC50 above 0.01 mM, at 22°C in 10 mM Na2HPO4/NaH2PO4, pH 7.4) [Homo sapiens]; 0.01 mM for 1-(4,6-dimethylpyrimidin-2-yl)-3-(4-methyl-3-nitrophenyl)guanidine (IC50 above 0.01 mM, at 22°C in 10 mM Na2HPO4/NaH2PO4, pH 7.4) [Homo sapiens]; 0.01 mM for 9-(3-bromo-5-ethoxy-4-hydroxyphenyl)-3,3,6,6-tetramethyl-3,4,5,6,7,9-hexahydro-1H-xanthene-1,8(2H)-dione (IC50 above 0.01 mM, at 22°C in 10 mM Na2HPO4/NaH2PO4, pH 7.4) [Homo sapiens]; 0.01 mM for 1-(4-cyclopentyl-6-methylpyrimidin-2-yl)-3-(2,4-dimethylphenyl)guanidine (IC50 above 0.01 mM, at 22°C in 10 mM Na2HPO4/NaH2PO4, pH 7.4) [Homo sapiens]; 0.01 mM for 2-(2-methyl-1H-imidazol-1-yl)-1-[2-(trifluoromethyl)-4a,10a-dihydro-10H-phenothiazin-10-yl]ethanone (IC50 above 0.01 mM, at 22°C in 10 mM Na2HPO4/NaH2PO4, pH 7.4) [Homo sapiens]; 0.01 mM for 2-amino-3-[2-oxo-2-[phenyl(propan-2-yl)amino]ethyl]-1,3-thiazol-3-ium (IC50 above 0.01 mM, at 22°C in 10 mM Na2HPO4/NaH2PO4, pH 7.4) [Homo sapiens]; 0.01047 mM for Aldicarb (at 22°C in 10 mM Na2HPO4/NaH2PO4, pH 7.4) [Lucilia cuprina]; 0.01183 mM for aminocarb (at 22°C in 10 mM Na2HPO4/NaH2PO4, pH 7.4) [Homo sapiens]; 0.01509 mM for profenofos (at 22°C in 10 mM Na2HPO4/NaH2PO4, pH 7.4) [Homo sapiens]; 0.01574 mM for chlorfenvinphos (at 22°C in 10 mM Na2HPO4/NaH2PO4, pH 7.4) [Homo sapiens]; 0.02601 mM for dioxacarb (at 22°C in 10 mM Na2HPO4/NaH2PO4, pH 7.4) [Homo sapiens]; 0.03 mM for dichlorvos (IC50 above 0.03 mM, at 22°C in 10 mM Na2HPO4/NaH2PO4, pH 7.4) [Homo sapiens]; 0.03 mM for omethoate (IC50 above 0.03 mM, at 22°C in 10 mM Na2HPO4/NaH2PO4, pH 7.4) [Homo sapiens]; 0.03 mM for Monocrotophos (IC50 above 0.03 mM, at 22°C in 10 mM Na2HPO4/NaH2PO4, pH 7.4) [Homo sapiens]; 0.03 mM for ethiofencarb (IC50 above 0.03 mM, at 22°C in 10 mM Na2HPO4/NaH2PO4, pH 7.4) [Homo sapiens]; 0.03 mM for tetrachlorvinphos (IC50 above 0.03 mM, at 22°C in 10 mM Na2HPO4/NaH2PO4, pH 7.4) [Homo sapiens]; 0.03 mM for Phosphamidon (IC50 above 0.03 mM, at 22°C in 10 mM Na2HPO4/NaH2PO4, pH 7.4) [Homo sapiens]; 0.03 mM for dicrotophos (IC50 above 0.03 mM, at 22°C in 10 mM Na2HPO4/NaH2PO4, pH 7.4) [Homo sapiens]; 0.03 mM for demeton-S-methyl (IC50 above 0.03 mM, at 22°C in 10 mM Na2HPO4/NaH2PO4, pH 7.4) [Homo sapiens]; 0.03 mM for famphur-O (IC50 above 0.03 mM, at 22°C in 10 mM Na2HPO4/NaH2PO4, pH 7.4) [Homo sapiens]; 0.03 mM for heptenophos (IC50 above 0.03 mM, at 22°C in 10 mM Na2HPO4/NaH2PO4, pH 7.4) [Homo sapiens]; 0.03 mM for aldicarb-sulfone (IC50 above 0.03 mM, at 22°C in 10 mM Na2HPO4/NaH2PO4, pH 7.4) [Homo sapiens]
IC50: 0.03 mM for pirimicarb (IC50 above 0.03 mM, at 22°C in 10 mM Na2HPO4/NaH2PO4, pH 7.4) [Homo sapiens]; 0.03 mM for aldicarb-sulfoxide (IC50 above 0.03 mM, at 22°C in 10 mM Na2HPO4/NaH2PO4, pH 7.4) [Homo sapiens, Lucilia cuprina]; 0.03 mM for butocarboxim (IC50 above 0.03 mM, at 22°C in 10 mM Na2HPO4/NaH2PO4, pH 7.4) [Homo sapiens, Lucilia cuprina]; 0.03 mM for butoxycarboxim (IC50 above 0.03 mM, at 22°C in 10 mM Na2HPO4/NaH2PO4, pH 7.4) [Homo sapiens, Lucilia cuprina]; 0.031 mM for oxydemeton methyl (IC50 above 0.03 mM, at 22°C in 10 mM Na2HPO4/NaH2PO4, pH 7.4) [Homo sapiens]
KM: 0.0139 mM for propionylthiocholine (recombinant enzyme, at 22°C in 10 mM Na2HPO4/NaH2PO4, pH 7.4) [Lucilia cuprina]; 0.0213 mM for propionylthiocholine (native enzyme from head extract, at 22°C in 10 mM Na2HPO4/NaH2PO4, pH 7.4) [Lucilia cuprina]; 0.0355 mM for acetylthiocholine (native enzyme from head extract, at 22°C in 10 mM Na2HPO4/NaH2PO4, pH 7.4) [Lucilia cuprina]; 0.0381 mM for acetylthiocholine (recombinant enzyme, at 22°C in 10 mM Na2HPO4/NaH2PO4, pH 7.4) [Lucilia cuprina]; 0.0568 mM for butyrylthiocholine (native enzyme from head extract, at 22°C in 10 mM Na2HPO4/NaH2PO4, pH 7.4) [Lucilia cuprina]; 0.072 mM for butyrylthiocholine (recombinant enzyme, at 22°C in 10 mM Na2HPO4/NaH2PO4, pH 7.4) [Lucilia cuprina]; 0.1275 mM for acetylthiocholine (recombinant enzyme, at 22°C in 10 mM Na2HPO4/NaH2PO4, pH 7.4) [Homo sapiens]; 0.156 mM for propionylthiocholine (recombinant enzyme, at 22°C in 10 mM Na2HPO4/NaH2PO4, pH 7.4) [Homo sapiens]; 0.1785 mM for butyrylthiocholine (recombinant enzyme, at 22°C in 10 mM Na2HPO4/NaH2PO4, pH 7.4) [Homo sapiens]
Localisation: membrane (the enzyme is cell-surface-exposed and possesses a glycosyl-phosphatidylinositol membrane anchor) [Homo sapiens, Lucilia cuprina]
Source tissue: abdomen [Homo sapiens, Lucilia cuprina]; head (highest activity) [Homo sapiens, Lucilia cuprina]; thorax [Homo sapiens, Lucilia cuprina]
Cloning: expressed in HEK-293 cells [Homo sapiens, Lucilia cuprina]
Names used: AChE [Homo sapiens, Lucilia cuprina]

Kim, Y.H.; Choi, J.Y.; Je, Y.H.; Koh, Y.H.; Lee, S.H. Functional analysis and molecular characterization of two acetylcholinesterases from the German cockroach, Blattella germanica (2010), Insect Mol. Biol., 19, 765-776.
Organisms: Blattella germanica
Protein: German cockroach
Substrates and products: acetylthiocholine iodide + H2O -> thiocholine iodide + acetate; butyrylthiocholine iodide + H2O -> thiocholine iodide + butyrate
Inhibitors (-): 2,2-dichlorovinyl dimethyl phosphate; BW284c51; Carbaryl; eserine; not inhibited by iso-OMPA; paraoxon; propoxur
IC50: 0.000298 mM for eserine (recombinant enzyme AChE2, pH not specified in the publication, 30°C); 0.000368 mM for BW284c51 (recombinant enzyme AChE2, pH not specified in the publication, 30°C); 0.000441 mM for BW284c51 (recombinant enzyme AChE1, pH not specified in the publication, 30°C); 0.00133 mM for paraoxon (recombinant enzyme AChE1, pH not specified in the publication, 30°C); 0.00201 mM for eserine (recombinant enzyme AChE1, pH not specified in the publication, 30°C); 0.00335 mM for 2,2-dichlorovinyl dimethyl phosphate (recombinant enzyme AChE2, pH not specified in the publication, 30°C); 0.00447 mM for paraoxon (recombinant enzyme AChE2, pH not specified in the publication, 30°C); 0.00755 mM for propoxur (recombinant enzyme AChE1, pH not specified in the publication, 30°C); 0.00799 mM for propoxur (recombinant enzyme AChE2, pH not specified in the publication, 30°C); 0.0135 mM for Carbaryl (recombinant enzyme AChE2, pH not specified in the publication, 30°C); 0.0861 mM for 2,2-dichlorovinyl dimethyl phosphate (recombinant enzyme AChE1, pH not specified in the publication, 30°C); 0.36 mM for Carbaryl (recombinant enzyme AChE1, pH not specified in the publication, 30°C)
KM: 0.041 mM for butyrylthiocholine iodide (recombinant enzyme AChE2, pH not specified in the publication, 30°C); 0.067 mM for acetylthiocholine iodide (recombinant enzyme AChE2, pH not specified in the publication, 30°C); 0.111 mM for acetylthiocholine iodide (recombinant enzyme AChE1, pH not specified in the publication, 30°C); 0.182 mM for butyrylthiocholine iodide (recombinant enzyme AChE1, pH not specified in the publication, 30°C)
Function: physiological function (isoform AChE1 plays a major role in postsynaptic transmission)
Source tissue: abdomen; ganglion (highest AChE1 activity); gut; head; leg; thorax
Post-translational modification: glycoprotein (most fractions of isoform AChE1 have a glycophosphatidylinositol anchor, but a small fraction comprises a collagen-like tail. Isoform AChE2 has a collagen-glycophosphatidylinositoI-fused tail)
Subunits: homodimer (2 * 73000, isoform AChE2, SDS-PAGE); homodimer (2 * 80000, isoform AChE1, SDS-PAGE)
Molecular weight: 73000 Da (2 * 73000, isoform AChE2, SDS-PAGE); 80000 Da (2 * 80000, isoform AChE1, SDS-PAGE); 146000 Da (isoform AChE2, nonreducing PAGE); 160000 Da (isoform AChE1, nonreducing PAGE)
Cloning: expressed in a recombinant baculovirus expression system
Names used: acetylcholinesterase 1; acetylcholinesterase 2; AChE; AChE1 (isoform); AChE2 (isoform)

Zhao, P.; Zhu, K.Y.; Jiang, H. Heterologous expression, purification, and biochemical characterization of a greenbug (Schizaphis graminum) acetylcholinesterase encoded by a paralogous gene (ace-1) (2010), J. Biochem. Mol. Toxicol., 24, 51-59.
Organisms: Schizaphis graminum
Substrates and products: acetyl(beta-methyl)thiocholine iodide + H2O -> 1-methyl(thio)choline iodide + acetate; acetylthiocholine iodide + H2O -> thiocholine iodide + acetate; propionylthiocholine iodide + H2O -> thiocholine iodide + propionate; S-butyrylthiocholine iodide + H2O -> thiocholine iodide + butyrate
Activators (+): choline (the activity gradually increases from 100% at 0.1 mM to around 120% at 10-20 mM)
Inhibitors (-): BW284c51; Carbaryl; choline (the activity decreases to 40% at 200 mM); ethopropazine; malaoxon; paraoxon; serine
IC50: 0.000016 mM for paraoxon (pH and temperature not specified in the publication); 0.000061 mM for malaoxon (pH and temperature not specified in the publication); 0.0002 mM for serine (pH and temperature not specified in the publication); 0.00094 mM for Carbaryl (pH and temperature not specified in the publication); 0.00166 mM for BW284c51 (pH and temperature not specified in the publication); 0.102 mM for ethopropazine (pH and temperature not specified in the publication)
KM: 0.0689 mM for propionylthiocholine iodide (pH and temperature not specified in the publication); 0.0883 mM for acetylthiocholine iodide (pH and temperature not specified in the publication); 0.1139 mM for acetyl(beta-methyl)thiocholine iodide (pH and temperature not specified in the publication); 0.2011 mM for (S)-butyrylthiocholine iodide (pH and temperature not specified in the publication)
kcat: 0.00000883 s-1 for (S)-butyrylthiocholine iodide (pH and temperature not specified in the publication); 0.0000825 s-1 for propionylthiocholine iodide (pH and temperature not specified in the publication); 0.000143 s-1 for acetylthiocholine iodide (pH and temperature not specified in the publication); 0.000146 s-1 for acetyl(beta-methyl)thiocholine iodide (pH and temperature not specified in the publication)
Subunits: homodimer (2 * 70000, SDS-PAGE); homodimer (2 * 64597, calculated from amino acid sequence)
Molecular weight: 64597 Da (2 * 64597, calculated from amino acid sequence); 70000 Da (2 * 70000, SDS-PAGE); 130000 Da (nonreducing PAGE)
pH stability: 4-7
Thermal stability: 5-25 °C
Cloning: expressed in recombinant baculovirus-infectes Sf 9 cells
Purification: dextran sulfate-Sepharose column chromatography and Ni-NTA column chromatography
Names used: ACE-1; acetylcholinesterase-1; AChE1